Reaction: H+ + NADPH + 4-Androsten-3alpha-ol-17-one <-> NADP+ + Androst-4-ene-3alpha,17beta-diol (SABIO-RK)

Rattus norvegicus: estradiol 17beta-dehydrogenase (EC 1.1.1.62), Akr1c1 (Q3MHS3). Source: Molecular cloning of a novel type of rat cytoplasmic 17beta-hydroxysteroid dehydrogenase distinct from the type 5 isozyme (PMID 16788056).
  - H+ + NADPH + 4-Androsten-3alpha-ol-17-one => NADP+ + Androst-4-ene-3alpha,17beta-diol; tissue liver; rate law Michaelis-Menten; recombinant; pH 7.4, 25 °C; kcat/Km(4-Androsten-3alpha-ol-17-one) 3667 M^-1 s^-1, kcat 0.03167 s^-1, Km(4-Androsten-3alpha-ol-17-one) 8.5e-06 M, concentration(NADPH) 0.0001 M